Relations of Homo sapiens GFER in Comparative Toxicogenomics Database, through Pathway Commons
Pathway Commons computed the links between genes from records about chemicals. Many just mean that two genes share a chemical or a treatment in the cited papers.

GFER has its state changed by OGA.
GFER is affected by N(alpha)-methyl-L-tryptophan [PMID 31054353]; aristolochic acid A [PMID 33212167]; benzo[a]pyrene [PMID 27901495]; caffeine [PMID 35688186]; cisplatin [PMID 27392435]; cobalt dichloride [PMID 19376846]; copper(II) sulfate [PMID 19549813]; cyclosporin A [PMID 25562108]; enzyme inhibitor [PMID 23301498]; methotrexate [PMID 24449571]; paracetamol [PMID 25704631]; perfluorooctanoic acid [PMID 26879310]; silicon dioxide [PMID 25895662]; tert-butyl hydroperoxide [PMID 15336504]; testosterone [PMID 33359661]; toluene [PMID 28245982]; valproic acid [PMID 25979313, 29154799].